Text mining of the figure suggests these Homo sapiens genes: AKT2, AKT1, AKT3, PIK3R4, PIK3R5, MAPK1, PIK3CA, PIK3CB, MAPK3, TEK, MAP2K2, PIK3R3, MAP2K1, PIK3CG, PIK3R6, PIK3CD

Caption: Tie-2 reseptor phosphorylated by Ang-2 producted from Weibel-Pallade bodies; Tie-2 phosphorylation influence the downstream pathways (ERK1/2 and Akt/PKB).
Paper: Mechanism of retinal pericyte migration through Angiopoietin/Tie-2 signaling pathway on diabetic rats. Nadia Artha Dewi, et al. Int J Ophthalmol. 2018;11(3):375-381. PMC5861225, F8
Pathway figure: Mechanism of retinal pericyte migration through Angiopoietin/Tie-2 signaling pathway on diabetic rats
